CNAG_05222 regulon (part 1 of 2)
Cryptococcus neoformans H99, YEASTRACT+

Systematic name: CNAG_05222
Product: transcriptional regulator Nrg1
Targets: 2958 genes: 0 with DNA binding evidence, 2958 with expression evidence, 0 with both
Sign: positive means that the factor raises the gene's expression

RNA-seq analysis - WT vs TF Deletion (indirect evidence; PMID 22174677). Strain KN99. Condition: Cells cultured overnight in YPD liquid medium (1% yeast extract, 2% peptone, 2% glucose) at 30°C with shaking (230 rpm). Then shifted to capsule non-inducing condition — DMEM, 30°C, room air for 90 min. Genes negatively regulated (1046):
CNAG_00004, CNAG_00016, CNAG_00036, CNAG_00038, CNAG_00040, CNAG_07308, CNAG_00043, CNAG_00044, CNAG_00046, CNAG_00047, CNAG_00073, CNAG_00074, CNAG_00087, CNAG_00090, CNAG_00091, CNAG_00093, CNAG_00098, CNAG_00100, CNAG_07309, CNAG_07310, CNAG_00111, CNAG_00122, CNAG_00130, CNAG_00134, CNAG_00171,
CNAG_00174, CNAG_00180, CNAG_00183, CNAG_00185, CNAG_00187, CNAG_07316, CNAG_07317, CNAG_07028, CNAG_07027, CNAG_07338, CNAG_07342, CNAG_00235, CNAG_00253, CNAG_00264, CNAG_00279, CNAG_00286, CNAG_07347, CNAG_00315, CNAG_00318, CNAG_07352, CNAG_07354, CNAG_00352, CNAG_00369, CNAG_00374, CNAG_00400,
CNAG_00408, CNAG_00409, CNAG_00426, CNAG_00438, CNAG_00445, CNAG_00448, CNAG_00450, CNAG_00453, CNAG_00456, CNAG_00474, CNAG_07361, CNAG_07363, CNAG_00485, CNAG_00490, CNAG_00491, CNAG_00503, CNAG_00508, CNAG_00515, CNAG_00516, CNAG_00517, CNAG_07365, CNAG_00519, CNAG_00521, CNAG_00524, CNAG_00539,
CNAG_00554, CNAG_00559, CNAG_00563, CNAG_00564, CNAG_00565, CNAG_00566, CNAG_00575, CNAG_00595, CNAG_07372, CNAG_00638, CNAG_00648, CNAG_00662, CNAG_00663, CNAG_00668, CNAG_00673, CNAG_00676, CNAG_00689, CNAG_00690, CNAG_00691, CNAG_00700, CNAG_00719, CNAG_00727, CNAG_00732, CNAG_00745, CNAG_00750,
CNAG_00756, CNAG_07960, CNAG_00768, CNAG_00769, CNAG_00772, CNAG_00777, CNAG_00783, CNAG_00800, CNAG_00802, CNAG_00805, CNAG_00830, CNAG_00832, CNAG_00834, CNAG_00854, CNAG_00855, CNAG_06801, CNAG_06798, CNAG_06796, CNAG_06794, CNAG_06791, CNAG_06781, CNAG_06776, CNAG_06773, CNAG_06771, CNAG_06726,
CNAG_06714, CNAG_06705, CNAG_06703, CNAG_03596, CNAG_03612, CNAG_03640, CNAG_03651, CNAG_03662, CNAG_03664, CNAG_03666, CNAG_03668, CNAG_03681, CNAG_03685, CNAG_07474, CNAG_03694, CNAG_03707, CNAG_03719, CNAG_03721, CNAG_03722, CNAG_03727, CNAG_07476, CNAG_03738, CNAG_03745, CNAG_03771, CNAG_03777,
CNAG_07481, CNAG_03782, CNAG_03805, CNAG_03808, CNAG_03811, CNAG_03828, CNAG_03837, CNAG_03840, CNAG_03847, CNAG_03848, CNAG_03854, CNAG_03864, CNAG_03865, CNAG_03870, CNAG_03874, CNAG_03875, CNAG_03877, CNAG_03881, CNAG_03882, CNAG_03891, CNAG_03900, CNAG_03901, CNAG_03902, CNAG_03908, CNAG_03909,
CNAG_03913, CNAG_03915, CNAG_03916, CNAG_07485, CNAG_03967, CNAG_03974, CNAG_03983, CNAG_03985, CNAG_03989, CNAG_03991, CNAG_03996, CNAG_04002, CNAG_04028, CNAG_04032, CNAG_04039, CNAG_04043, CNAG_04050, CNAG_07493, CNAG_04064, CNAG_04076, CNAG_04080, CNAG_04085, CNAG_04092, CNAG_04098, CNAG_04099,
CNAG_06983, CNAG_07498, CNAG_07499, CNAG_06962, CNAG_03083, CNAG_03072, CNAG_03070, CNAG_03068, CNAG_03067, CNAG_03065, CNAG_03059, CNAG_03051, CNAG_03048, CNAG_03045, CNAG_03041, CNAG_03040, CNAG_03039, CNAG_03036, CNAG_03032, CNAG_03025, CNAG_03024, CNAG_03022, CNAG_03020, CNAG_03019, CNAG_03017,
CNAG_03011, CNAG_03010, CNAG_03004, CNAG_03002, CNAG_03000, CNAG_02998, CNAG_02996, CNAG_02995, CNAG_02994, CNAG_02993, CNAG_02990, CNAG_02989, CNAG_02988, CNAG_02986, CNAG_02985, CNAG_02981, CNAG_02980, CNAG_02979, CNAG_02975, CNAG_02974, CNAG_02969, CNAG_02968, CNAG_02967, CNAG_02959, CNAG_07510,
CNAG_02956, CNAG_02953, CNAG_07512, CNAG_02944, CNAG_02943, CNAG_02940, CNAG_02939, CNAG_02934, CNAG_02933, CNAG_02931, CNAG_02927, CNAG_02919, CNAG_02918, CNAG_02915, CNAG_02913, CNAG_02912, CNAG_02906, CNAG_02905, CNAG_02904, CNAG_02903, CNAG_02901, CNAG_02898, CNAG_02896, CNAG_02895, CNAG_02893,
CNAG_02892, CNAG_02890, CNAG_02879, CNAG_02878, CNAG_02877, CNAG_02874, CNAG_02873, CNAG_02871, CNAG_02866, CNAG_02864, CNAG_02861, CNAG_02859, CNAG_02852, CNAG_02851, CNAG_07516, CNAG_02848, CNAG_02845, CNAG_02842, CNAG_02841, CNAG_02839, CNAG_07517, CNAG_02834, CNAG_02830, CNAG_07521, CNAG_02819,
CNAG_02818, CNAG_02815, CNAG_02810, CNAG_07522, CNAG_02800, CNAG_02796, CNAG_02794, CNAG_02793, CNAG_02787, CNAG_02785, CNAG_02784, CNAG_02780, CNAG_02779, CNAG_02770, CNAG_02768, CNAG_02767, CNAG_02764, CNAG_02753, CNAG_02751, CNAG_02747, CNAG_02741, CNAG_02738, CNAG_02736, CNAG_02733, CNAG_02730,
CNAG_02722, CNAG_02718, CNAG_02717, CNAG_02716, CNAG_02704, CNAG_02701, CNAG_02698, CNAG_02697, CNAG_02696, CNAG_02695, CNAG_02693, CNAG_02691, CNAG_02690, CNAG_02688, CNAG_02687, CNAG_02682, CNAG_02681, CNAG_02677, CNAG_02676, CNAG_02673, CNAG_02667, CNAG_02663, CNAG_02662, CNAG_02656, CNAG_02655,
CNAG_07529, CNAG_07530, CNAG_07531, CNAG_07538, CNAG_07541, CNAG_07550, CNAG_07551, CNAG_07556, CNAG_07557, CNAG_07558, CNAG_07560, CNAG_07563, CNAG_07565, CNAG_07571, CNAG_07573, CNAG_02606, CNAG_02605, CNAG_02594, CNAG_02593, CNAG_02592, CNAG_02591, CNAG_02587, CNAG_02585, CNAG_02584, CNAG_02577,
CNAG_02576, CNAG_02575, CNAG_02569, CNAG_02568, CNAG_02562, CNAG_06879, CNAG_06880, CNAG_06881, CNAG_06884, CNAG_07579, CNAG_07580, CNAG_06888, CNAG_06891, CNAG_06892, CNAG_06899, CNAG_06901, CNAG_06903, CNAG_06905, CNAG_06906, CNAG_06908, CNAG_06912, CNAG_06913, CNAG_06919, CNAG_06920, CNAG_06925,
CNAG_06927, CNAG_06934, CNAG_06936, CNAG_04938, CNAG_04944, CNAG_04945, CNAG_04954, CNAG_04955, CNAG_04958, CNAG_04970, CNAG_04981, CNAG_04989, CNAG_07802, CNAG_05012, CNAG_05035, CNAG_05058, CNAG_05060, CNAG_05081, CNAG_07810, CNAG_05096, CNAG_05097, CNAG_05109, CNAG_05120, CNAG_05125, CNAG_05130,
CNAG_05132, CNAG_05135, CNAG_05142, CNAG_05167, CNAG_05169, CNAG_05170, CNAG_05171, CNAG_05178, CNAG_05179, CNAG_05219, CNAG_05231, CNAG_05232, CNAG_05233, CNAG_05250, CNAG_05253, CNAG_05269, CNAG_07825, CNAG_07826, CNAG_05292, CNAG_05294, CNAG_05295, CNAG_05296, CNAG_05303, CNAG_05306, CNAG_05307,
CNAG_05308, CNAG_05311, CNAG_05314, CNAG_05319, CNAG_06868, CNAG_06863, CNAG_06852, CNAG_06849, CNAG_06846, CNAG_06835, CNAG_06829, CNAG_06824, CNAG_06804, CNAG_01448, CNAG_01440, CNAG_01426, CNAG_01422, CNAG_01412, CNAG_01403, CNAG_01402, CNAG_01399, CNAG_01388, CNAG_01387, CNAG_01385, CNAG_01384,
CNAG_01382, CNAG_01380, CNAG_01376, CNAG_01375, CNAG_01360, CNAG_01355, CNAG_01350, CNAG_01347, CNAG_01341, CNAG_01331, CNAG_01319, CNAG_01275, CNAG_01262, CNAG_01261, CNAG_07431, CNAG_01257, CNAG_01242, CNAG_01231, CNAG_01222, CNAG_01221, CNAG_01196, CNAG_01185, CNAG_01166, CNAG_01137, CNAG_01131,
CNAG_01129, CNAG_01125, CNAG_01112, CNAG_01102, CNAG_01097, CNAG_01095, CNAG_01083, CNAG_01076, CNAG_01059, CNAG_01055, CNAG_01043, CNAG_01037, CNAG_01036, CNAG_01035, CNAG_01022, CNAG_01007, CNAG_01006, CNAG_07446, CNAG_00961, CNAG_00938, CNAG_00935, CNAG_00932, CNAG_00917, CNAG_00909, CNAG_00895,
CNAG_00892, CNAG_00875, CNAG_00867, CNAG_00866, CNAG_02550, CNAG_02549, CNAG_02548, CNAG_02543, CNAG_02542, CNAG_02530, CNAG_02522, CNAG_02519, CNAG_02515, CNAG_02503, CNAG_02493, CNAG_02487, CNAG_02477, CNAG_02467, CNAG_02460, CNAG_02459, CNAG_02458, CNAG_02445, CNAG_02442, CNAG_02431, CNAG_02415,
CNAG_02409, CNAG_02407, CNAG_02372, CNAG_02360, CNAG_02354, CNAG_02349, CNAG_02327, CNAG_02315, CNAG_02313, CNAG_02307, CNAG_02300, CNAG_02297, CNAG_02295, CNAG_02290, CNAG_02288, CNAG_02284, CNAG_02283, CNAG_02282, CNAG_02263, CNAG_02240, CNAG_02239, CNAG_02230, CNAG_02229, CNAG_07646, CNAG_02227,
CNAG_02222, CNAG_02215, CNAG_02205, CNAG_02203, CNAG_02200, CNAG_02182, CNAG_02165, CNAG_02156, CNAG_02139, CNAG_02132, CNAG_02130, CNAG_02129, CNAG_02121, CNAG_02118, CNAG_02117, CNAG_02114, CNAG_02108, CNAG_02104, CNAG_02100, CNAG_02099, CNAG_02096, CNAG_02087, CNAG_02078, CNAG_02072, CNAG_02070,
CNAG_02057, CNAG_02047, CNAG_02046, CNAG_02038, CNAG_02029, CNAG_02028, CNAG_02022, CNAG_06524, CNAG_06532, CNAG_06551, CNAG_06554, CNAG_06566, CNAG_06577, CNAG_06594, CNAG_06602, CNAG_06616, CNAG_06625, CNAG_06664, CNAG_06665, CNAG_06668, CNAG_06669, CNAG_06680, CNAG_07665, CNAG_07177, CNAG_06690,
CNAG_06695, CNAG_06698, CNAG_05671, CNAG_05686, CNAG_05689, CNAG_05690, CNAG_05707, CNAG_05708, CNAG_05714, CNAG_05715, CNAG_05732, CNAG_05734, CNAG_05741, CNAG_05744, CNAG_05745, CNAG_05750, CNAG_05753, CNAG_05766, CNAG_05772, CNAG_05793, CNAG_05802, CNAG_05834, CNAG_05845, CNAG_07677, CNAG_05855,
CNAG_05862, CNAG_05865, CNAG_05871, CNAG_05872, CNAG_05878, CNAG_07680, CNAG_05891, CNAG_05898, CNAG_05903, CNAG_05909, CNAG_05914, CNAG_05918, CNAG_05933, CNAG_05937, CNAG_05940, CNAG_07688, CNAG_07691, CNAG_07695, CNAG_03096, CNAG_03123, CNAG_07712, CNAG_03137, CNAG_03138, CNAG_03156, CNAG_03161,
CNAG_03162, CNAG_03182, CNAG_03199, CNAG_03232, CNAG_03242, CNAG_03243, CNAG_03262, CNAG_03268, CNAG_03269, CNAG_03282, CNAG_03288, CNAG_03309, CNAG_03314, CNAG_03319, CNAG_03320, CNAG_03333, CNAG_03360, CNAG_03364, CNAG_03365, CNAG_03367, CNAG_03386, CNAG_03395, CNAG_03398, CNAG_03399, CNAG_03402,
CNAG_03408, CNAG_03410, CNAG_03423, CNAG_03437, CNAG_03446, CNAG_03449, CNAG_03494, CNAG_03517, CNAG_07995, CNAG_07745, CNAG_07746, CNAG_03543, CNAG_03553, CNAG_03557, CNAG_03563, CNAG_03564, CNAG_03565, CNAG_03566, CNAG_07749, CNAG_07996, CNAG_03592, CNAG_06968, CNAG_04106, CNAG_04108, CNAG_04111,
CNAG_04112, CNAG_04114, CNAG_04122, CNAG_04132, CNAG_04151, CNAG_04152, CNAG_04163, CNAG_04165, CNAG_04186, CNAG_04195, CNAG_04196, CNAG_04197, CNAG_04202, CNAG_04203, CNAG_04204, CNAG_04206, CNAG_04208, CNAG_04211, CNAG_04217, CNAG_04218, CNAG_04220, CNAG_04228, CNAG_04229, CNAG_04253, CNAG_04257,
CNAG_04265, CNAG_04270, CNAG_04281, CNAG_04284, CNAG_04288, CNAG_04306, CNAG_04308, CNAG_04310, CNAG_04315, CNAG_04322, CNAG_04326, CNAG_04338, CNAG_04350, CNAG_04351, CNAG_04353, CNAG_04361, CNAG_04371, CNAG_04377, CNAG_04387, CNAG_04397, CNAG_04399, CNAG_04405, CNAG_04406, CNAG_04415, CNAG_04416,
CNAG_04437, CNAG_04441, CNAG_04443, CNAG_04459, CNAG_04478, CNAG_07774, CNAG_04484, CNAG_04486, CNAG_07775, CNAG_04498, CNAG_04501, CNAG_04502, CNAG_04503, CNAG_04522, CNAG_04523, CNAG_04524, CNAG_04530, CNAG_04531, CNAG_04540, CNAG_04541, CNAG_06999, CNAG_04886, CNAG_04880, CNAG_04876, CNAG_04871,
CNAG_04869, CNAG_04849, CNAG_04848, CNAG_04833, CNAG_04816, CNAG_04809, CNAG_04807, CNAG_04806, CNAG_04804, CNAG_04803, CNAG_04797, CNAG_04789, CNAG_04786, CNAG_07851, CNAG_04777, CNAG_04760, CNAG_04757, CNAG_04751, CNAG_04749, CNAG_04748, CNAG_04747, CNAG_04746, CNAG_04731, CNAG_04727, CNAG_04703,
CNAG_04697, CNAG_04690, CNAG_04689, CNAG_04688, CNAG_04676, CNAG_04675, CNAG_04673, CNAG_04669, CNAG_04666, CNAG_04663, CNAG_04659, CNAG_04656, CNAG_04647, CNAG_07857, CNAG_04640, CNAG_04637, CNAG_04630, CNAG_04627, CNAG_04625, CNAG_04620, CNAG_04614, CNAG_04605, CNAG_04587, CNAG_07860, CNAG_07861,
CNAG_07862, CNAG_07866, CNAG_04557, CNAG_01471, CNAG_01479, CNAG_01492, CNAG_07591, CNAG_01518, CNAG_01521, CNAG_01522, CNAG_01526, CNAG_01529, CNAG_01558, CNAG_01577, CNAG_01604, CNAG_01605, CNAG_01615, CNAG_01621, CNAG_01622, CNAG_01630, CNAG_01635, CNAG_01653, CNAG_07595, CNAG_01675, CNAG_01690,
CNAG_01691, CNAG_01732, CNAG_01735, CNAG_01736, CNAG_01737, CNAG_01738, CNAG_01745, CNAG_01746, CNAG_01751, CNAG_01753, CNAG_01758, CNAG_01778, CNAG_01809, CNAG_01821, CNAG_01823, CNAG_01826, CNAG_01834, CNAG_01839, CNAG_01843, CNAG_01846, CNAG_01847, CNAG_01852, CNAG_01860, CNAG_01879, CNAG_01892,
CNAG_01908, CNAG_01912, CNAG_01914, CNAG_01925, CNAG_01962, CNAG_01970, CNAG_01986, CNAG_02000, CNAG_02004, CNAG_07619, CNAG_05990, CNAG_05993, CNAG_05994, CNAG_05999, CNAG_06005, CNAG_06013, CNAG_06017, CNAG_06021, CNAG_06022, CNAG_06026, CNAG_06058, CNAG_06064, CNAG_06065, CNAG_07902, CNAG_06075,
CNAG_06080, CNAG_06098, CNAG_06106, CNAG_06107, CNAG_06109, CNAG_06113, CNAG_06121, CNAG_06134, CNAG_06153, CNAG_06154, CNAG_06162, CNAG_06168, CNAG_06169, CNAG_06178, CNAG_06190, CNAG_06192, CNAG_06195, CNAG_06196, CNAG_06197, CNAG_06201, CNAG_06215, CNAG_06216, CNAG_06219, CNAG_06232, CNAG_06241,
CNAG_06242, CNAG_06244, CNAG_06248, CNAG_06985, CNAG_06266, CNAG_07925, CNAG_06273, CNAG_06279, CNAG_06289, CNAG_06291, CNAG_06297, CNAG_06298, CNAG_06316, CNAG_06355, CNAG_06356, CNAG_06357, CNAG_06358, CNAG_06361, CNAG_06371, CNAG_06372, CNAG_06374, CNAG_06384, CNAG_06388, CNAG_06396, CNAG_06399,
CNAG_06401, CNAG_06427, CNAG_06428, CNAG_06432, CNAG_07939, CNAG_06439, CNAG_06452, CNAG_06456, CNAG_06460, CNAG_06475, CNAG_06482, CNAG_07943, CNAG_06489, CNAG_06497, CNAG_06505, CNAG_06506, CNAG_06511, CNAG_05339, CNAG_05340, CNAG_05341, CNAG_05342, CNAG_05343, CNAG_07032, CNAG_05373, CNAG_05380,
CNAG_05383, CNAG_05384, CNAG_05385, CNAG_05386, CNAG_05388, CNAG_05389, CNAG_05392, CNAG_05395, CNAG_05396, CNAG_05397, CNAG_05403, CNAG_05405, CNAG_05407, CNAG_05410, CNAG_05413, CNAG_05423, CNAG_05431, CNAG_05447, CNAG_05449, CNAG_05450, CNAG_05454, CNAG_05462, CNAG_05463, CNAG_05478, CNAG_05482,
CNAG_05496, CNAG_05504, CNAG_05511, CNAG_05531, CNAG_05547, CNAG_05555, CNAG_05575, CNAG_07887, CNAG_05598, CNAG_05599, CNAG_05600, CNAG_05607, CNAG_05611, CNAG_05623, CNAG_05632, CNAG_05640, CNAG_05644, CNAG_05649, CNAG_05653, CNAG_05654, CNAG_05665

RNA-seq analysis - WT vs TF Deletion (indirect evidence; PMID 22174677). Strain KN99. Condition: Capsule: Cells cultured overnight in YPD liquid medium (1% yeast extract, 2% peptone, 2% glucose) at 30°C with shaking (230 rpm). Then shifted to capsule-inducing condition — DMEM, 37°C, 5% CO2 for 90 min. Genes positively regulated (1074):
CNAG_00007, CNAG_00010, CNAG_00021, CNAG_00023, CNAG_00029, CNAG_00059, CNAG_00068, CNAG_00078, CNAG_00086, CNAG_00094, CNAG_00095, CNAG_00099, CNAG_00104, CNAG_00106, CNAG_07311, CNAG_00124, CNAG_00128, CNAG_00129, CNAG_00137, CNAG_00142, CNAG_00162, CNAG_00165, CNAG_00166, CNAG_07314, CNAG_00191,
CNAG_00192, CNAG_00194, CNAG_00195, CNAG_07321, CNAG_07330, CNAG_07332, CNAG_07334, CNAG_00232, CNAG_00238, CNAG_00241, CNAG_00258, CNAG_00259, CNAG_00261, CNAG_00262, CNAG_00265, CNAG_00266, CNAG_00292, CNAG_00299, CNAG_00330, CNAG_00331, CNAG_00332, CNAG_00336, CNAG_00347, CNAG_00359, CNAG_00372,
CNAG_00373, CNAG_00377, CNAG_00388, CNAG_07951, CNAG_00391, CNAG_00394, CNAG_00399, CNAG_00407, CNAG_00423, CNAG_00428, CNAG_00429, CNAG_00433, CNAG_00441, CNAG_00442, CNAG_00449, CNAG_00455, CNAG_00512, CNAG_00513, CNAG_00514, CNAG_00527, CNAG_00529, CNAG_00536, CNAG_00547, CNAG_00558, CNAG_00580,
CNAG_00585, CNAG_00588, CNAG_00593, CNAG_00594, CNAG_00597, CNAG_00598, CNAG_00600, CNAG_00603, CNAG_00607, CNAG_00608, CNAG_07957, CNAG_00613, CNAG_07373, CNAG_07374, CNAG_00628, CNAG_07377, CNAG_00632, CNAG_00633, CNAG_00643, CNAG_00644, CNAG_00647, CNAG_00669, CNAG_00674, CNAG_00680, CNAG_00681,
CNAG_00687, CNAG_00697, CNAG_00699, CNAG_00701, CNAG_00702, CNAG_00703, CNAG_00706, CNAG_00707, CNAG_00720, CNAG_00721, CNAG_07381, CNAG_00730, CNAG_00734, CNAG_00735, CNAG_00743, CNAG_00744, CNAG_00746, CNAG_00749, CNAG_00754, CNAG_00755, CNAG_00764, CNAG_00770, CNAG_00775, CNAG_00776, CNAG_00779,
CNAG_00780, CNAG_00791, CNAG_00792, CNAG_00793, CNAG_00794, CNAG_00796, CNAG_00799, CNAG_00812, CNAG_00818, CNAG_00822, CNAG_00826, CNAG_00831, CNAG_00836, CNAG_00845, CNAG_00846, CNAG_07388, CNAG_06793, CNAG_06779, CNAG_06774, CNAG_07462, CNAG_06766, CNAG_07962, CNAG_06765, CNAG_06762, CNAG_06761,
CNAG_06758, CNAG_06756, CNAG_06752, CNAG_06751, CNAG_06748, CNAG_06742, CNAG_06741, CNAG_07463, CNAG_06728, CNAG_06726, CNAG_07464, CNAG_07465, CNAG_06711, CNAG_06710, CNAG_06708, CNAG_06707, CNAG_06706, CNAG_06705, CNAG_07964, CNAG_03602, CNAG_03603, CNAG_03606, CNAG_03622, CNAG_03624, CNAG_03625,
CNAG_03633, CNAG_07471, CNAG_03643, CNAG_03645, CNAG_03654, CNAG_03655, CNAG_03659, CNAG_03670, CNAG_03671, CNAG_03675, CNAG_03701, CNAG_03702, CNAG_03706, CNAG_03710, CNAG_07475, CNAG_03716, CNAG_03724, CNAG_03731, CNAG_03759, CNAG_03762, CNAG_03763, CNAG_03766, CNAG_03767, CNAG_03772, CNAG_07965,
CNAG_03781, CNAG_03787, CNAG_03789, CNAG_03807, CNAG_03817, CNAG_03819, CNAG_03820, CNAG_03822, CNAG_03849, CNAG_03853, CNAG_03855, CNAG_03856, CNAG_03857, CNAG_03858, CNAG_03859, CNAG_03866, CNAG_03876, CNAG_03878, CNAG_07483, CNAG_03884, CNAG_03894, CNAG_03897, CNAG_03907, CNAG_03911, CNAG_03912,
CNAG_03918, CNAG_03921, CNAG_03923, CNAG_03940, CNAG_03954, CNAG_03955, CNAG_03957, CNAG_03961, CNAG_03962, CNAG_03964, CNAG_03966, CNAG_07487, CNAG_07488, CNAG_03975, CNAG_03986, CNAG_03993, CNAG_04004, CNAG_04025, CNAG_04026, CNAG_04030, CNAG_04037, CNAG_04040, CNAG_04044, CNAG_04045, CNAG_04049,
CNAG_04051, CNAG_04052, CNAG_07491, CNAG_04062, CNAG_04072, CNAG_07494, CNAG_04079, CNAG_04094, CNAG_04095, CNAG_04096, CNAG_06963, CNAG_03056, CNAG_03023, CNAG_03006, CNAG_02925, CNAG_02910, CNAG_02869, CNAG_02860, CNAG_02856, CNAG_02850, CNAG_07519, CNAG_02826, CNAG_02822, CNAG_02797, CNAG_02777,
CNAG_02759, CNAG_02750, CNAG_02749, CNAG_02720, CNAG_02705, CNAG_02703, CNAG_02654, CNAG_07567, CNAG_07572, CNAG_02589, CNAG_02578, CNAG_02563, CNAG_02561, CNAG_06916, CNAG_06921, CNAG_07582, CNAG_06931, CNAG_06935, CNAG_07796, CNAG_04943, CNAG_04948, CNAG_04951, CNAG_04962, CNAG_04963, CNAG_07797,
CNAG_07798, CNAG_04969, CNAG_04976, CNAG_04983, CNAG_04991, CNAG_04997, CNAG_05003, CNAG_05006, CNAG_05028, CNAG_05045, CNAG_05046, CNAG_05049, CNAG_05061, CNAG_05075, CNAG_05078, CNAG_05085, CNAG_07973, CNAG_05101, CNAG_05102, CNAG_05115, CNAG_05117, CNAG_05118, CNAG_05121, CNAG_07813, CNAG_07814,
CNAG_05136, CNAG_05145, CNAG_05149, CNAG_05150, CNAG_05151, CNAG_05154, CNAG_05156, CNAG_05158, CNAG_05159, CNAG_05160, CNAG_05161, CNAG_05163, CNAG_05166, CNAG_07817, CNAG_05177, CNAG_05182, CNAG_05189, CNAG_05192, CNAG_05193, CNAG_05212, CNAG_05228, CNAG_05245, CNAG_05251, CNAG_05252, CNAG_05254,
CNAG_07823, CNAG_05263, CNAG_05264, CNAG_05265, CNAG_05270, CNAG_05274, CNAG_05277, CNAG_05291, CNAG_05302, CNAG_05324, CNAG_06874, CNAG_06872, CNAG_06865, CNAG_06860, CNAG_07979, CNAG_06847, CNAG_06845, CNAG_06831, CNAG_06830, CNAG_06822, CNAG_06818, CNAG_06814, CNAG_06813, CNAG_07409, CNAG_07411,
CNAG_01454, CNAG_07413, CNAG_01441, CNAG_01438, CNAG_01437, CNAG_07415, CNAG_01432, CNAG_01421, CNAG_01416, CNAG_01405, CNAG_01401, CNAG_01398, CNAG_07419, CNAG_01390, CNAG_01381, CNAG_01379, CNAG_01370, CNAG_01364, CNAG_01363, CNAG_01354, CNAG_01335, CNAG_01334, CNAG_07980, CNAG_01325, CNAG_01316,
CNAG_07427, CNAG_01310, CNAG_01301, CNAG_01297, CNAG_01296, CNAG_01288, CNAG_01283, CNAG_01278, CNAG_01277, CNAG_01276, CNAG_01273, CNAG_01272, CNAG_01264, CNAG_01263, CNAG_06946, CNAG_06948, CNAG_01258, CNAG_01255, CNAG_01250, CNAG_01246, CNAG_01245, CNAG_01244, CNAG_01243, CNAG_01239, CNAG_01236,
CNAG_01233, CNAG_01230, CNAG_01223, CNAG_07433, CNAG_01189, CNAG_01188, CNAG_01179, CNAG_01174, CNAG_01172, CNAG_01171, CNAG_01168, CNAG_01167, CNAG_01164, CNAG_01163, CNAG_07439, CNAG_01149, CNAG_01148, CNAG_01146, CNAG_01144, CNAG_01143, CNAG_01140, CNAG_01139, CNAG_01138, CNAG_01136, CNAG_01135,
CNAG_01132, CNAG_01126, CNAG_01124, CNAG_01123, CNAG_01109, CNAG_01104, CNAG_01101, CNAG_01098, CNAG_01089, CNAG_01080, CNAG_01065, CNAG_07444, CNAG_01053, CNAG_01044, CNAG_01026, CNAG_01009, CNAG_01004, CNAG_00992, CNAG_00976, CNAG_00930, CNAG_00919, CNAG_00914, CNAG_07982, CNAG_00906, CNAG_00903,
CNAG_00899, CNAG_00896, CNAG_00884, CNAG_00883, CNAG_00874, CNAG_00868, CNAG_02546, CNAG_02541, CNAG_02539, CNAG_02520, CNAG_02516, CNAG_02506, CNAG_02502, CNAG_07624, CNAG_02491, CNAG_02490, CNAG_02484, CNAG_02481, CNAG_02479, CNAG_02478, CNAG_07627, CNAG_02455, CNAG_02454, CNAG_07630, CNAG_02437,
CNAG_02432, CNAG_02412, CNAG_07631, CNAG_02406, CNAG_02403, CNAG_02393, CNAG_02386, CNAG_02385, CNAG_02384, CNAG_02382, CNAG_07986, CNAG_02378, CNAG_02367, CNAG_02365, CNAG_02353, CNAG_02333, CNAG_02331, CNAG_07988, CNAG_02328, CNAG_02323, CNAG_02322, CNAG_02317, CNAG_02301, CNAG_02286, CNAG_07635,
CNAG_07638, CNAG_02270, CNAG_02259, CNAG_02220, CNAG_02217, CNAG_02209, CNAG_02208, CNAG_02202, CNAG_02196, CNAG_02195, CNAG_02193, CNAG_02185, CNAG_02161, CNAG_02159, CNAG_02153, CNAG_02152, CNAG_02138, CNAG_02128, CNAG_02127, CNAG_02123, CNAG_02101, CNAG_02091, CNAG_02086, CNAG_02085, CNAG_02071,
CNAG_02067, CNAG_02064, CNAG_02062, CNAG_02060, CNAG_02051, CNAG_02048, CNAG_02044, CNAG_02043, CNAG_07649, CNAG_02036, CNAG_02034, CNAG_02030, CNAG_02025, CNAG_02024, CNAG_06535, CNAG_06538, CNAG_06545, CNAG_07657, CNAG_06548, CNAG_06555, CNAG_06563, CNAG_06568, CNAG_06573, CNAG_06578, CNAG_06588,
CNAG_06599, CNAG_06607, CNAG_06608, CNAG_06610, CNAG_06611, CNAG_06614, CNAG_06623, CNAG_06626, CNAG_06630, CNAG_06634, CNAG_06638, CNAG_06641, CNAG_06645, CNAG_06647, CNAG_06650, CNAG_06656, CNAG_06659, CNAG_06661, CNAG_06674, CNAG_06687, CNAG_06697, CNAG_05674, CNAG_05700, CNAG_05701, CNAG_05722,
CNAG_07672, CNAG_05755, CNAG_05757, CNAG_05769, CNAG_05771, CNAG_05783, CNAG_05785, CNAG_05789, CNAG_05794, CNAG_07675, CNAG_05797, CNAG_05801, CNAG_05813, CNAG_05817, CNAG_05818, CNAG_05825, CNAG_05830, CNAG_05841, CNAG_05843, CNAG_05846, CNAG_05863, CNAG_05867, CNAG_05868, CNAG_05874, CNAG_07681,
CNAG_05893, CNAG_05894, CNAG_05895, CNAG_05896, CNAG_05900, CNAG_05905, CNAG_07682, CNAG_05936, CNAG_07686, CNAG_07690, CNAG_07698, CNAG_07699, CNAG_05963, CNAG_05968, CNAG_05970, CNAG_05975, CNAG_05976, CNAG_03090, CNAG_03098, CNAG_03106, CNAG_03116, CNAG_03119, CNAG_03120, CNAG_03122, CNAG_03124,
CNAG_03128, CNAG_03129, CNAG_03135, CNAG_03146, CNAG_03148, CNAG_03158, CNAG_03159, CNAG_03163, CNAG_03165, CNAG_03167, CNAG_03184, CNAG_03185, CNAG_03194, CNAG_03196, CNAG_03203, CNAG_03205, CNAG_03211, CNAG_03212, CNAG_03223, CNAG_03231, CNAG_03237, CNAG_03263, CNAG_03289, CNAG_03290, CNAG_03293,
CNAG_03295, CNAG_03300, CNAG_03302, CNAG_03308, CNAG_03310, CNAG_03312, CNAG_03315, CNAG_03316, CNAG_03322, CNAG_03323, CNAG_03326, CNAG_03335, CNAG_03341, CNAG_03342, CNAG_03346, CNAG_03354, CNAG_03355, CNAG_03357, CNAG_03368, CNAG_03369, CNAG_03385, CNAG_03387, CNAG_03389, CNAG_03390, CNAG_03397,
CNAG_03405, CNAG_03406, CNAG_03411, CNAG_03413, CNAG_03414, CNAG_03419, CNAG_03426, CNAG_03433, CNAG_03438, CNAG_03455, CNAG_03457, CNAG_03461, CNAG_07735, CNAG_03474, CNAG_03481, CNAG_03484, CNAG_03487, CNAG_03503, CNAG_07739, CNAG_03510, CNAG_03513, CNAG_03516, CNAG_03524, CNAG_03526, CNAG_03542,
CNAG_03552, CNAG_03567, CNAG_03570, CNAG_07751, CNAG_06967, CNAG_04105, CNAG_04128, CNAG_04136, CNAG_04141, CNAG_04142, CNAG_04146, CNAG_04147, CNAG_04148, CNAG_04170, CNAG_04171, CNAG_04175, CNAG_04190, CNAG_04213, CNAG_04222, CNAG_04231, CNAG_04236, CNAG_04243, CNAG_04246, CNAG_04247, CNAG_04261,
CNAG_04278, CNAG_04280, CNAG_04287, CNAG_04290, CNAG_04298, CNAG_04300, CNAG_04302, CNAG_04312, CNAG_04317, CNAG_04323, CNAG_04334, CNAG_04347, CNAG_04348, CNAG_04355, CNAG_04356, CNAG_04365, CNAG_04367, CNAG_04370, CNAG_04376, CNAG_04395, CNAG_07769, CNAG_07770, CNAG_04449, CNAG_04451, CNAG_04452,
CNAG_04474, CNAG_04495, CNAG_04496, CNAG_04504, CNAG_04505, CNAG_04513, CNAG_04515, CNAG_04516, CNAG_04517, CNAG_04528, CNAG_07778, CNAG_06997, CNAG_04919, CNAG_04914, CNAG_04905, CNAG_04904, CNAG_04899, CNAG_04879, CNAG_04873, CNAG_04867, CNAG_04866, CNAG_04862, CNAG_04858, CNAG_04857, CNAG_04845,
CNAG_04844, CNAG_04843, CNAG_04842, CNAG_04839, CNAG_04837, CNAG_04832, CNAG_04822, CNAG_04817, CNAG_04802, CNAG_04801, CNAG_04799, CNAG_04794, CNAG_04791, CNAG_04788, CNAG_04783, CNAG_04773, CNAG_04770, CNAG_04756, CNAG_04755, CNAG_04753, CNAG_04742, CNAG_04732, CNAG_04729, CNAG_04725, CNAG_04707,
CNAG_07855, CNAG_04694, CNAG_04692, CNAG_07856, CNAG_04683, CNAG_04682, CNAG_04662, CNAG_04648, CNAG_04646, CNAG_04642, CNAG_04635, CNAG_04633, CNAG_04632, CNAG_04631, CNAG_04628, CNAG_04603, CNAG_04597, CNAG_04596, CNAG_04593, CNAG_04576, CNAG_04571, CNAG_04570, CNAG_07864, CNAG_07865, CNAG_04552,
CNAG_01464, CNAG_01467, CNAG_01474, CNAG_01475, CNAG_01477, CNAG_08003, CNAG_01509, CNAG_01523, CNAG_01528, CNAG_01531, CNAG_01535, CNAG_01536, CNAG_01544, CNAG_01552, CNAG_01559, CNAG_01562, CNAG_01563, CNAG_01564, CNAG_01566, CNAG_01573, CNAG_01574, CNAG_01593, CNAG_01603, CNAG_01608, CNAG_01612,
CNAG_01624, CNAG_01634, CNAG_01639, CNAG_01640, CNAG_01641, CNAG_01645, CNAG_01649, CNAG_01656, CNAG_01663, CNAG_01664, CNAG_01665, CNAG_01666, CNAG_01673, CNAG_01676, CNAG_01681, CNAG_01683, CNAG_07597, CNAG_01687, CNAG_01694, CNAG_01698, CNAG_01701, CNAG_01704, CNAG_01707, CNAG_01712, CNAG_01714,
CNAG_01715, CNAG_01726, CNAG_01729, CNAG_01730, CNAG_01740, CNAG_07599, CNAG_01749, CNAG_01755, CNAG_08006, CNAG_01761, CNAG_07605, CNAG_01781, CNAG_01791, CNAG_01792, CNAG_08009, CNAG_01807, CNAG_01810, CNAG_01812, CNAG_01813, CNAG_01814, CNAG_01819, CNAG_07609, CNAG_01840, CNAG_01841, CNAG_01854,
CNAG_01877, CNAG_01885, CNAG_01898, CNAG_01915, CNAG_01916, CNAG_01930, CNAG_08010, CNAG_08011, CNAG_01936, CNAG_01939, CNAG_01950, CNAG_01959, CNAG_01960, CNAG_01975, CNAG_01976, CNAG_01980, CNAG_01981, CNAG_01983, CNAG_01985, CNAG_02008, CNAG_02010, CNAG_02011, CNAG_05988, CNAG_06002, CNAG_06007,
CNAG_06020, CNAG_06032, CNAG_06033, CNAG_06034, CNAG_06051, CNAG_06079, CNAG_06081, CNAG_06087, CNAG_06090, CNAG_06092, CNAG_06097, CNAG_06104, CNAG_06112, CNAG_07904, CNAG_06126, CNAG_06127, CNAG_06141, CNAG_06142, CNAG_06144, CNAG_06145, CNAG_06182, CNAG_06184, CNAG_06191, CNAG_06194, CNAG_06206,
CNAG_06221, CNAG_06222, CNAG_06227, CNAG_06231, CNAG_06252, CNAG_06253, CNAG_07917, CNAG_07921, CNAG_06267, CNAG_06277, CNAG_06278, CNAG_06280, CNAG_06284, CNAG_06300, CNAG_06302, CNAG_06318, CNAG_06319, CNAG_06320, CNAG_06324, CNAG_06333, CNAG_06340, CNAG_06341, CNAG_06344, CNAG_06345, CNAG_06346,
CNAG_06347, CNAG_06348, CNAG_06352, CNAG_06353, CNAG_06362, CNAG_06363, CNAG_06367, CNAG_06379, CNAG_06386, CNAG_06389, CNAG_06412, CNAG_06420, CNAG_06422, CNAG_06424, CNAG_07938, CNAG_06447, CNAG_07942, CNAG_06465, CNAG_06468, CNAG_06471, CNAG_06472, CNAG_06491, CNAG_06492, CNAG_06501, CNAG_06508,
CNAG_06517, CNAG_07041, CNAG_05357, CNAG_05360, CNAG_05374, CNAG_05375, CNAG_05401, CNAG_05402, CNAG_05459, CNAG_05468, CNAG_07878, CNAG_05472, CNAG_05476, CNAG_05485, CNAG_07883, CNAG_05509, CNAG_05514, CNAG_05515, CNAG_05519, CNAG_05527, CNAG_05529, CNAG_05538, CNAG_05541, CNAG_05549, CNAG_05550,
CNAG_05552, CNAG_05571, CNAG_05581, CNAG_05586, CNAG_05590, CNAG_05591, CNAG_05592, CNAG_05595, CNAG_05602, CNAG_05603, CNAG_05606, CNAG_05609, CNAG_07889, CNAG_05621, CNAG_05627, CNAG_05637, CNAG_05642, CNAG_05646, CNAG_05655, CNAG_05657, CNAG_05660, CNAG_05661, CNAG_05662, CNAG_05667

RNA-seq analysis - WT vs TF Deletion (indirect evidence; PMID 22174677). Strain KN99. Condition: Cells cultured overnight in YPD liquid medium (1% yeast extract, 2% peptone, 2% glucose) at 30°C with shaking (230 rpm). Then shifted to capsule non-inducing condition — DMEM, 30°C, room air for 90 min. Genes positively regulated (1028):
CNAG_00009, CNAG_00010, CNAG_00019, CNAG_00021, CNAG_00023, CNAG_00025, CNAG_00034, CNAG_00039, CNAG_00065, CNAG_00066, CNAG_00068, CNAG_00070, CNAG_07947, CNAG_00077, CNAG_00084, CNAG_00085, CNAG_00086, CNAG_00099, CNAG_00106, CNAG_00109, CNAG_07311, CNAG_00124, CNAG_00128, CNAG_00137, CNAG_00150,
